Events in order:
1. Molecular initiating event: Inhibition, Deiodinase 3 [molecular level]
2. Key event: Increased, Triiodothyronine (T3) in tissues [tissue level]
3. Key event: Altered, Thyroid hormone-dependent gene expression [molecular level]
4. Adverse outcome: Altered, Amphibian metamorphosis [organ level]

Causal links:
- Inhibition, Deiodinase 3 -> Increased, Triiodothyronine (T3) in tissues (adjacent, evidence low, quantitative understanding low)
- Increased, Triiodothyronine (T3) in tissues -> Altered, Thyroid hormone-dependent gene expression (adjacent, evidence moderate, quantitative understanding low)
- Altered, Thyroid hormone-dependent gene expression -> Altered, Amphibian metamorphosis (adjacent, evidence moderate, quantitative understanding low)

Taxa (evidence): African clawed frog (high)
Life stages: Development (high)
Sex: Unspecific (high)

Name: Type III iodotyrosine deiodinase (DIO3) inhibition leading to altered amphibian metamorphosis
Adverse outcome pathway 191, AOP-Wiki. Short name: DIO3 inhib alters metamorphosis

Abstract:
This putative AOP describes the potential for an adverse outcome resulting from the inhibition of Type III iodothyronine deiodinase (DIO3) during amphibian metamorphosis. Initial development of this AOP is based on literature in which amphibian deiodinases are genetically disrupted and prediction from tissue expression patterns. Chemical inhibition of DIO3, the molecular-initiating event (MIE), results in decreased transformation of thyroxine (T4) to the inactive form, 3,3’,5’-triiodothyronine (reverse T3, or rT3) and also decreased transformation of T3 to inactive form T2 in peripheral tissues. Thyroid hormones (THs), including appropriate levels of the inactive rT3 form, are essential for normal sequential development of amphibian tissues and organs, and activities of the three deiodinases found in amphibians, as in mammals, function in a highly regulated balance. Therefore, chemicals that interfere with the DIO3 catalyzing reaction of T4 inner-ring deiodination (IRD) to rT3 have the potential to cause overabundance of T4 as well as the active T3 form, potentially resulting in altered metamorphic development. Adverse consequences of rT3 insufficiency may vary based on timing of exposure and produce different effects at different developmental stages. In the African clawed frog, Xenopus laevis, DIO3 seems to be predominant during the early pre-metamorphosis development phase, protecting tissues from the actions of TH. Inhibition of DIO3 could alter T4/T3/rT3 feedback balance causing events that normally occur during pro-metamorphosis and post-metamorphic climax to occur too early and result in alterations in limb development, intestinal remodeling, gill resorption and/or tail resorption.

Regulatory relevance (Altered, Amphibian metamorphosis):
Altered metamorphosis is a critical apical endpoint evaluated as part of regulatory test guideline studies (OECD, 2009, 2015; US EPA 2009, 2015). Measurable effects on metamorphic rates can be an indication of endocrine disruption, and more specifically thyroid disruption, due to the requirement of thyroid hormone for amphibians to undergo metamorphosis. Although this outcome is evaluated at the level of the individual organism, delayed or arrested metamorphosis can have implications toward population-level effects; however, significant effects on metamorphic rates are typically considered in a weight-of-evidence evaluation to determine a chemical's potential to cause thyroid disruption.

References:
Becker, K.B., Stephens, K.C., Davey, J.C., Schneider, M.J., Galton, V.A. (1997). “The Type 2 and Type 3 iodothyronine deiodinases play important roles in coordinating development in Rana catesbeiana tadpoles.” Endocrinology 138(7): 2989-2997.
Galton VA, de Waard E, Parlow AF, St Germain DL, Hernndez, A. (2014) “Life without deiodinases.” Endocrinology. 155(10): 4081–4087.
Galton, V.A., Schneider, M.J., Clark, A.S., St. Germain, D.L. (2009). “Life without thyroxine to 3,5,3’-triiodothyronine conversion: studies in mice devoid of the 5’-deiodinases.” Endocrinology 150(6): 2957–2963.
Hernandez, A., Martinez ME, Fiering S, Galton VA, St Germain D (2006). Type 3 deiodinase is critical for the maturation and function of the thyroid axis. J Clin Invest 116:476–484.
Morvan-Dubois, G., Demeneix, B.A., Sachs, L.M. (2008). “Xenopus laevis as a model for studying thyroid hormone signaling: From development to metamorphosis.” Mol Cell Endocrinol. 293: 71-79.
Morvan-Dubois, G., Sebillot, A., Kuiper, G.G.J.M., Verhoelst, C.H.J., Darras, V.M., Visser, T.J., Demeneix, B.A. (2006). “Deiodinase activity is present in Xenopus laevis during early embryogenesis.” Endocrinolgy 147(10): 4941-4949.
Huang, H., Marsh-Armstrong, N., Brown, D.D. (1999). Metamorphosis is inhibited in transgenic Xenopus laevis tadpoles that overexpress type III deiodinase. Proc. Nat. Acad. Sci. USA 96: 962-967.